Pathway figure: Schematic representation of the proposed regulatory network of Phalaenopsis PeSEP genes in the regulation of floral development
Paper: Flower development of Phalaenopsis orchid involves functionally divergent SEPALLATA-like genes. Zhao-Jun Pan, et al. New Phytol. 2014 May;202(3):1024-1042. PMC4288972, Fig 12
Candidate Homo sapiens genes, from OCR of the figure and alias matching: CACFD1, ARHGEF9, SMG1, TFAP2A

Caption: Schematic representation of the proposed regulatory network of Phalaenopsis PeSEP genes in the regulation of floral development. Arrows indicate the direction of the transcriptional regulatory pathway. The broken lines show that PeSEP2 may act as an upstream regulator to initiate PeSEP expression. The combinatory network of PeSEPs may coordinately regulate downstream targets, such as MIXTA-like, PeMYBs and EREBP-like genes, to promote flower morphogenesis and to inhibit leaf-like characteristics. The graphical representation of various organs does not reflect the real growth architecture of Phalaenopsis. B-class proteins, PeMADS2–5 and PeMADS6 are referred to as AP3 and PI homologs, respectively. Abbreviations: PeM2–PeM6, PeMADS2–6.
